Reaction: UDPglucose <-> UDPglucose (SABIO-RK)

Felis silvestris catus: enzyme. Source: Evidence for coupling between transport of UDP-glucose and its synthesis by membrane-bound pyrophosphorylase in Golgi apparatus of cat liver (PMID 6320876).
  - UDPglucose => UDPglucose; tissue liver; pH 7.8, 38 °C; Km(UDPglucose) 7.5e-05 ± 1e-05 M, Vmax 1.111e-05 mol s^-1 g^-1
  - UDPglucose => UDPglucose; tissue liver